Operon: speC
Species: Escherichia coli K-12 MG1655
Database: RegulonDB 14.5
Location: 3107020-3109155, reverse strand
Promoter sequences: the transcription start is the capital letter

Genes in order:
1. speC (b2965): constitutive ornithine decarboxylase

Transcription units:
- speC, from promoter speCp (sigma38), start -20 from speC, sequence accagtttgacccatatctcatggggcagggttttccaccttgtccggtattcttacttcCccgaaacgggtttgcgctta; repressed by ppGpp, CRP-cyclic-AMP. Unrated evidence, PMID 3021588.
